Organism: Yersinia pestis bv. Antiqua (strain Angola)

Member: Chitooligosaccharide deacetylase, gene chbG (YpAngola_A3572), UniProt A9R3W4, EC 3.5.1.105
  N,N'-diacetylchitobiose + H2O = N-acetyl-beta-D-glucosaminyl-(1->4)-D-glucosamine + acetate [RHEA:27469]
  diacetylchitobiose-6'-phosphate + H2O = N'-monoacetylchitobiose-6'-phosphate + acetate [RHEA:35083]
  Cofactors: Mg(2+)
  Location: Cytoplasm
  Evidence for the pathway: by sequence model

Pathway: chitin degradation (glycan degradation) in Yersinia pestis bv. Antiqua (strain Angola).
